Acetaldehyde dehydrogenase (mhpF, b0351, UniProt P77580); also called Acetaldehyde dehydrogenase [acetylating]

Organism: Escherichia coli K-12 MG1655
EC: 1.2.1.10
General function: Involved in acetaldehyde dehydrogenase (acetylating) activity
Specific function: Catalyzes the conversion of acetaldehyde to acetyl-CoA, using NAD(+) and coenzyme A. Is the final enzyme in the meta- cleavage pathway for the degradation of 3-phenylpropanoate. Functions as a chaperone protein for folding of mhpE

Reactions:
Butanal + Coenzyme A + NAD <=> Butanoyl-CoA + NADH + Hydrogen ion

Pathways:
Benzoate degradation via hydroxylation (ec00362); Biphenyl degradation (ec00621); Butanoate metabolism (ec00650); Metabolic pathways (eco01100); Microbial metabolism in diverse environments (ec01120); Phenylalanine metabolism (ec00360); Pyruvate metabolism (ec00620); Toluene and xylene degradation (ec00622)

Metabolites:
Acetaldehyde; Acetyl-CoA; Butanal; Butyryl-CoA; Coenzyme A; Hydrogen ion; NAD; NADH

Gene Ontology:
Component: cell part; cytoplasm; intracellular part
Function: acetaldehyde dehydrogenase (acetylating) activity; binding; catalytic activity; NAD or NADH binding; nucleotide binding; oxidoreductase activity; oxidoreductase activity, acting on the aldehyde or oxo group of donors; oxidoreductase activity, acting on the aldehyde or oxo group of donors, NAD or NADP as acceptor
Process: aromatic compound catabolic process; cellular amino acid and derivative metabolic process; cellular amino acid metabolic process; cellular aromatic compound metabolic process; cellular metabolic process; metabolic process; oxidation reduction

References:
PMID 9278503, PMID 9098055, PMID 16738553, PMID 16782065